Pathway figure: Pyroptosis and Its Role in Autoimmune Disease: A Potential Therapeutic Target
Paper: Pyroptosis and Its Role in Autoimmune Disease: A Potential Therapeutic Target. Ruixuan You, et al. Front Immunol. 2022;13:841732. PMC9174462, F1
Automatic matches of the figure's words to Homo sapiens gene names (unchecked): IL1B, NLRP3, GSDME, AIM2, BAX, GSDMD, GSDMB
Automatic matches of the figure's words to Mus musculus gene names (unchecked): Nlrp3, Gsdme, Aim2, Ty, Bax, Gsdmd

Caption: The signal pathways of pyroptosis. Various factors can activate the gasdermin famliy to trigger pyroptosis. (1) Classical inflammasomes/caspase-1/GSDMD-dependent pyroptotic pathway. (2) LPS/caspase-4, 5, or 11/GSDMD-dependent pyroptotic pathway. (3) Chemotherapy drugs/BAK/BAX/caspase-3/GSDME-dependent pyroptotic pathway. (4) YopJ/TAK1/caspase-8/GSDMD-dependent pyroptotic pathway. (5) Granzyme B/GSDME-dependent pyroptotic pathway. (6) Granzyme A/GSDMB-dependent pyroptotic pathway.
